Complex: bZIP transcription factor complex, BACH1-FOS
Organism: Homo sapiens
Complex Portal accession: CPX-2491
Assembly: Heterodimer

Transcription factor complex which binds to a specific DNA consensus sequence to regulate transcription. The DNA recognition sequence depends on the composition of the bZIP dimer with the complex either binding to the preferred region of one of the partners or to a novel bZIP cognate site.

Properties: Dimerization is mediated by the basic leucine-zipper (bZIP) 60-80 amino acid domain, consisting of a highly conserved DNA binding basic region and a more diversified leucine zipper dimerization region. The latter domain adopts an alpha helical structure where leucine, or leucine-like, side chains line up on the same side of the helix and interact with the alpha helix of the leucine zipper of the other family member to enable dimer formation. DNA binding specificity appears to be linked to low-affinity binding sites which guide transcription factors to their cognate target sites.

Gene Ontology: RNA polymerase II transcription regulatory region sequence-specific DNA binding (GO:0000977); RNA polymerase II transcription regulator complex (GO:0090575); nucleus (GO:0005634); DNA-binding transcription factor activity, RNA polymerase II-specific (GO:0000981); regulation of transcription by RNA polymerase II (GO:0006357)

Components:
BACH1 (Transcription regulator protein BACH1, UniProt O14867), 1 copy
FOS (Protein c-Fos, UniProt P01100), 1 copy

Evidence: physical interaction evidence used in manual assertion (ECO:0000353); intact:EBI-10890554
References: PMID 20102225, PMID 23661758, PMID 28186491, PMID 33809182